Regulog: L10_leader - Lactobacillaceae
Species: Lactobacillaceae
Database: RegPrecise 3
Biological process: Ribosome biogenesis
Regulator family: RF00557
Regulator type: RNA regulatory element
Genomes: Leuconostoc mesenteroides subsp. mesenteroides ATCC 8293 (2 genes); Oenococcus oeni PSU-1 (2 genes); Lactobacillus plantarum WCFS1 (2 genes); Lactobacillus johnsonii NCC 533 (2 genes); Lactobacillus acidophilus NCFM (2 genes); Pediococcus pentosaceus ATCC 25745 (2 genes); Lactobacillus sakei subsp. sakei 23K (2 genes); Lactobacillus delbrueckii subsp. bulgaricus ATCC BAA-365 (2 genes); Lactobacillus casei ATCC 334 (2 genes); Lactobacillus fermentum IFO 3956 (2 genes); Lactobacillus salivarius subsp. salivarius UCC118 (2 genes); Lactobacillus brevis ATCC 367 (2 genes); Lactobacillus helveticus DPC 4571 (2 genes); Lactobacillus reuteri JCM 1112 (2 genes); Lactobacillus rhamnosus GG (2 genes)

Regulated gene orthologs, most conserved first:
- rplJ (50S ribosomal protein L10): 15 of 15 genomes (LEUM_0271, OEOE_1417, lp_0621, LJ0415, LBA0369, PEPE_1491, LSA1667, LBUL_1537, LSEI_2273, LAF_0271, LSL_1238, LVIS_0590, lhv_0395, LAR_0302, LGG_02277)
- rplL (LSU ribosomal protein L7/L12 (P1/P2)): 15 of 15 genomes (LEUM_0272, OEOE_1416, lp_0622, LJ0416, LBA0370, PEPE_1490, LSA1666, LBUL_1536, LSEI_2272, LAF_0272, LSL_1237, LVIS_0591, lhv_0396, LAR_0303, LGG_02276)
